Dysregulation of long non-coding RNA in breast cancer: an overview of mechanism and clinical implication
Dysregulation of long non-coding RNA in breast cancer: an overview of mechanism and clinical implication. Ji Wang, et al. Oncotarget. 2017 Jan 17;8(3):5508-5522. PMC5354927

A. HOTAIR acts as a scaffold by binding the PRC2 complex or LSD1/coREST/REST complex, leading to gene regulation via histone modifications. B. HOTAIR guides the PRC2 complex to epigenetically repress the HoxD10 locus, which reduces miR7 as well. Reduction of miR7 releases inhibition of SETDB1, which promotes the EMT-related pathway. C. MALAT1 negatively controls CD133 transcription via HuR. D. MALAT1 assembles serine/arginine splicing factors (SF) mainly in the nuclear spectacle. Losing MALAT1 leads SR proteins to be abnormally distributed and abnormally phosphorylated, interfering with proper mRNA processing. E. BCAR4 binds with SNIP1 and PNUTS, inducing gene transcription associated with migration. F. BCAR4 could be suppressed by LNA. G. H19 is the origin of miR675. MiR675 could positively feedback to increase H19 expression by the SLUG/E-cadherin pathway. Alternatively, miR675 protects EGFR by degrading two ubiquitin ligase E3s, facilitating cell proliferation and metastasis through the AKT/ERK pathway. H. SRA, as a scaffold, links different complexes to progestin-induced genes when the progestin receptor is not liganded by progestin. I. SRA mediates chromosome organization cooperating with CTCF, P68 and the cohesion complex. J. LINP1 binds Ku80 and DNA-PKcs as a scaffold, contributing to their function in repairing of DNA double strand breaks. This process also includes molecular Ku70. K. LINK-A interacted with both BRK and LRRK2. This complex transfers signal from EGFR:GPNMB heterodimer to nuclear by phosphorylating HIF1α.

Candidate Homo sapiens genes, from OCR of the figure and alias matching: LILRB1, EP300, SRCIN1, EED, PPP1R10, REST, CCL21, TWIST1, ELAVL1, GLI2
